Equation: D-glucaro-1,4-lactone = 5-dehydro-4-deoxy-D-glucarate + H(+)
Left side:
- D-glucaro-1,4-lactone [D-glucaro-1,4-lactone(1−)]: CHEBI:85336; formula C6H7O7, charge -1; SMILES O=C([O-])[C@@H](O)[C@H]1OC(=O)[C@H](O)[C@H]1O
Right side:
- 5-dehydro-4-deoxy-D-glucarate [5-dehydro-4-deoxy-D-glucarate(2−)]: CHEBI:42819; formula C6H6O7, charge -2; SMILES O=C([O-])C(=O)C[C@H](O)[C@@H](O)C(=O)[O-]
- H(+) [hydron]: CHEBI:15378; formula H, charge 1; SMILES [H+]
Reaction SMILES (left to right): [H][C@]1([C@H](O)C(=O)[O-])OC(=O)[C@H](O)[C@H]1O>>O=C([O-])C(=O)C[C@H](O)[C@@H](O)C(=O)[O-].[H+]
Status: approved, chemically balanced.

Enzymes curated in Swiss-Prot (1 proteins, 1 organisms):
- Agrobacterium fabrum (strain C58 / ATCC 33970) (Agrobacterium tumefaciens (strain C58)): gci (A9CEQ8; experimental; PMID:22493433, PMID:24450804)

Literature: PMID:24450804, PMID:22493433

Enzyme classification: EC 5.5.1.27, D-galactarolactone cycloisomerase
Cross-references: MetaCyc RXN-15907; KEGG R11083
Rhea entry RHEA:45604.
